CPU0213
Rattus norvegicus, Comparative Toxicogenomics Database, MeSH C513821

Interactions in context:
- CPU0213 inhibits the reaction [Isoproterenol results in increased expression of CYBA mRNA] (PMID 18594475)
- CPU0213 inhibits the reaction [Cholesterol, Dietary results in increased expression of EDNRA mRNA] (PMID 19505368)
- CPU0213 inhibits the reaction [Cholesterol, Dietary results in increased expression of EDNRA protein] (PMID 19505368)
- CPU0213 inhibits the reaction [Isoproterenol results in increased expression of EDNRA mRNA] (PMID 18594475, 20307649)
- CPU0213 inhibits the reaction [Isoproterenol results in increased expression of EDNRA protein] (PMID 20307649)
- CPU0213 inhibits the reaction [Isoproterenol results in increased expression of EDNRB mRNA] (PMID 18594475)
- CPU0213 inhibits the reaction [Isoproterenol results in increased expression of FSHB protein] (PMID 20307649)
- CPU0213 inhibits the reaction [Isoproterenol results in increased expression of LEP protein] (PMID 20307649)
- CPU0213 inhibits the reaction [Isoproterenol results in increased expression of LEPR mRNA] (PMID 20307649)
- CPU0213 inhibits the reaction [Isoproterenol results in increased expression of LEPR protein] (PMID 20307649)
- CPU0213 inhibits the reaction [Cholesterol, Dietary results in increased expression of MMP9 mRNA] (PMID 19505368)
- CPU0213 inhibits the reaction [Cholesterol, Dietary results in increased expression of MMP9 protein] (PMID 19505368)
- CPU0213 inhibits the reaction [Isoproterenol results in increased expression of MMP9 mRNA] (PMID 18594475)
- CPU0213 inhibits the reaction [Isoproterenol results in increased expression of NCF1 mRNA] (PMID 18594475)
- CPU0213 inhibits the reaction [Cholesterol, Dietary results in increased expression of NOS2 mRNA] (PMID 19505368)
- CPU0213 inhibits the reaction [Cholesterol, Dietary results in increased expression of NOS2 protein] (PMID 19505368)
- CPU0213 inhibits the reaction [Isoproterenol results in increased expression of PRKCE mRNA] (PMID 20307649)
- CPU0213 inhibits the reaction [Isoproterenol results in increased expression of PRKCE protein] (PMID 20307649)
- CPU0213 inhibits the reaction [Isoproterenol results in increased expression of PRKCE protein modified form] (PMID 20307649)
